Complex: Positive transcription elongation factor B, CDK9-cyclinT2a complex
Organism: Homo sapiens
Complex Portal accession: CPX-321
Also called: TAK complex; Tat-associated kinase complex; P-TEFb complex
Assembly: Heterodimer

A serine kinase complex that phosphorylates elongation pausing factors such as DSIF (CPX-891) and NELF (CPX-6267) and Ser-2 and Ser-5 of RNA polymerase II (RNA Pol II), thus positively regulating productive mRNA elongation through the gene body after promoter-proximal pausing of RNA Pol II. Involved in cotranscriptional histone modification, mRNA processing mRNA export and myocyte differentiation. Potential target of anticancer drugs. Binds to the transactivation domain of the HIV-2 and SIV (not HIV-1) nuclear transcriptional activator, Tat, thereby increasing Tat's affinity for the transactivating response RNA element (TAR RNA) leading to RNA Pol II activation and transcription of viral genes.

Properties: Although expression P-TEFb complex is ubiquitous, the expression of isoforms of cyclin-T2a are partially cell type specific.

Gene Ontology: positive regulation by host of viral transcription (GO:0043923); Tat protein binding (GO:0030957); RNA polymerase II carboxy-terminal domain kinase activity (GO:0008353); RNA polymerase II-specific DNA-binding transcription factor binding (GO:0061629); positive regulation of transcription elongation from RNA polymerase II promoter (GO:0032968); snRNA binding (GO:0017069); positive transcription elongation factor complex b (GO:0008024); nucleus (GO:0005634); cyclin-dependent protein serine/threonine kinase activity (GO:0004693)

Components:
CCNT2 (Cyclin-T2, UniProt O60583-2), 1 copy
CDK9 (Cyclin-dependent kinase 9, UniProt P50750), 1 copy

Antagonists: 7SK snRNA (RNAcentral:URS000055E00D)
EC: 2.7.11.23, 2.7.11.22
Rhea reactions: RHEA:17989, RHEA:46608, RHEA:10216
Reactome: R-HSA-112431
Evidence: physical interaction evidence used in manual assertion (ECO:0000353); intact:EBI-25684815
References: PMID 9499409, PMID 10733565, PMID 24050178, PMID 18513937, PMID 12494448, PMID 16109376, PMID 10866664